CXCL11 (chemokine (C-X-C motif) ligand 11)
Signalling relations curated in SPIKE. Organism: Homo sapiens.

- Upstream: IRF3 regulates (effect not stated) CXCL11 by indirect. Extracted automatically from Kegg XML filespath:hsa04620
- Upstream: STAT1 regulates (effect not stated) CXCL11 by indirect. Extracted automatically from Kegg XML filespath:hsa04620
- Interacts with: CXCR3 (IP) [PMID 16189514]; DPP8 [PMID 18275857]; DPP4 [PMID 18275857]